choline degradation IV

4 reactions in ModelSEED biochemistry, ordered through shared intermediates.

1. Choline:oxygen 1-oxidoreductase (rxn00752): O2 + Choline => H2O2 + Betaine aldehyde. EC 1.1.3.17
2. p-cumic alcohol:NAD+ oxidoreductase (rxn01867): H2O + NAD + Betaine aldehyde => NADH + 2 H+ + BET. EC 1.2.1.8; dG'0 -8.2 +/- 0.4 kcal/mol (eQuilibrator)
3. RXN-6268.c (rxn24144): Betaine aldehyde hydrate => H2O + Betaine aldehyde
4. betaine aldehyde:oxygen oxidoreductase (rxn11743): H2O + O2 + Betaine aldehyde => H2O2 + H+ + BET. EC 1.1.3.17

Classes: Choline Degradation; Amine and Polyamine Degradation; Degradation/Utilization/Assimilation

Contains: choline degradation II